Organism: Homo sapiens

Complexes listed under this subunit:
- TROY-NGR-LINGO1 complex: LINGO1, RTN4R, [this subunit] [CORUM, Compleat; PMID 17239012, 15694322]

Subunit: TNFRSF19